SNORA47 (Homo sapiens): relations recorded in Comparative Toxicogenomics Database

SNORA47 is affected by N-Nitrosopyrrolidine [PMID 32234424]; benzo[a]pyrene [PMID 32234424]; bisphenol A [PMID 31601247]; versicolorin A [PMID 32106047].